COBLL1 (Homo sapiens): relations recorded in PhosphoSitePlus

COBLL1 has its phosphorylation controlled by AURKB [PMID 22267324, 22617229, 23312004, 24719451, 25159151, 27251275].